# Elongation of very long chain fatty acids protein 1 (gene ELOVL1, UniProt Q9BW60, HMDBP11438, locus 1p34.2); also called 3-keto acyl-CoA synthase ELOVL1, ELOVL fatty acid elongase 1, Very-long-chain 3-oxoacyl-CoA synthase 1, ELOVL FA elongase 1

Organism: Homo sapiens
EC: 2.3.1.199
Location: Multi-pass membrane protein (Potential); Endoplasmic reticulum membrane
General function: Involved in protein binding
Specific function: Condensing enzyme that catalyzes the synthesis of both saturated and monounsaturated very long chain fatty acids. Exhibits activity toward saturated C18 to C26 acyl-CoA substrates, with the highest activity towards C22:0 acyl-CoA. Important for saturated C24:0 and monounsaturated C24:1 sphingolipid synthesis.
Domains: ELO (PF01151)

## Reactions
A very-long-chain acyl-CoA+Malonyl-CoA = Coenzyme A+a very-long-chain 3-oxoacyl-CoA+CO(2) (experimental data)
Malonyl-CoA+Acyl-CoA = 3-Oxoacyl-CoA+Coenzyme A+Carbon dioxide (experimental data; R09419)

## Pathways
Fatty acid elongation (map00062)

## Associated metabolites
Acetoacetyl-CoA; (S)-3-Hydroxyhexadecanoyl-CoA; 3-hydroxyoctadecanoyl-CoA; Malonyl-CoA; Coenzyme A; Carbon dioxide

## Gene Ontology
Biological process: very long-chain fatty acid biosynthetic process; fatty acid elongation, saturated fatty acid; fatty acid elongation, monounsaturated fatty acid; sphingolipid biosynthetic process; triglyceride biosynthetic process; long-chain fatty-acyl-CoA biosynthetic process
Cellular component: integral to endoplasmic reticulum membrane
Component: cell part; integral to membrane; intrinsic to membrane; membrane part
Molecular function: fatty acid elongase activity

## References
PMID 14702039, PMID 15489334, PMID 16710414, PMID 10810093, PMID 16564093